Ortholog: protein strawberry notch
KEGG ortholog K26273
Symbol: SBNO, SNO, FGT1

[Functional classification]
KEGG Orthology (KO) > Brite Hierarchies > Protein families: genetic information processing > Chromosome and associated proteins
Chromosome and associated proteins > Eukaryotic type > Chromatin remodeling factors > Other chromatin remodeling factors

[Genes in model organisms]
Homo sapiens (human): SBNO2, SBNO1
Mus musculus (house mouse): Sbno2, Sbno1
Drosophila melanogaster (fruit fly): sno
Caenorhabditis elegans (nematode): let-765
Arabidopsis thaliana (thale cress): EMB1135
Rattus norvegicus (rat): Sbno1, Sbno2
Danio rerio (zebrafish): sbno2b, sbno1, sbno2a
Oryza sativa japonica (Japanese rice): 4336941, 4344965

[Cross-references]
GO: 0031490

[References]
Majumdar A et al. strawberry notch encodes a conserved nuclear protein that functions downstream of Notch and regulates gene expression along the developing wing margin of  Drosophila. Genes Dev 11:1341-53 (1997) PMID:9171377
El Kasmi KC et al. Cutting edge: A transcriptional repressor and corepressor induced by the STAT3-regulated anti-inflammatory signaling pathway. J Immunol 179:7215-9 (2007) doi:10.4049/jimmunol.179.11.7215
Brzezinka K et al. Arabidopsis FORGETTER1 mediates stress-induced chromatin memory through nucleosome remodeling. Elife 5:e17061 (2016) doi:10.7554/eLife.17061
